Organism: Chlorobium chlorochromatii (strain CaD3)

Sub-pathway: glycine from L-serine
Step 1 of 1: Serine hydroxymethyltransferase, gene glyA (Cag_1789), UniProt Q3APN5, EC 2.1.2.1
  (6R)-5,10-methylene-5,6,7,8-tetrahydrofolate + glycine + H2O = (6S)-5,6,7,8-tetrahydrofolate + L-serine [RHEA:15481]
  Cofactors: pyridoxal 5'-phosphate
  Location: Cytoplasm
  Function: Catalyzes the reversible interconversion of serine and glycine with tetrahydrofolate (THF) serving as the one-carbon carrier. This reaction serves as the major source of one-carbon groups required for the biosynthesis of purines, thymidylate, methionine, and other important biomolecules. Also exhibits THF-independent aldolase activity toward beta-hydroxyamino acids, producing glycine and aldehydes, via a retro-aldol mechanism.
  Evidence for the pathway: by sequence model

Pathway: glycine biosynthesis (amino-acid biosynthesis) in Chlorobium chlorochromatii (strain CaD3).
